microRNA: hsa-miR-1273h-3p
Species: Homo sapiens
Database: miRTarBase
Content: experimentally tested microRNA to target interactions; genes are those of the organism named

Weak evidence from HITS-CLIP, PMID 21572407 (1):
SLC16A10

Weak evidence from HITS-CLIP, PMID 23313552 (7):
AFF1, EIF2S3, NSA2, TSC22D2, FKBP15, CPS1, PRKAA2

Weak evidence from HITS-CLIP, PMID 23824327 (8):
- JPH2 (junctophilin 2)
- REL (REL proto-oncogene, NF-kB subunit)
- TMEM213 (transmembrane protein 213)
- FLVCR2 (FLVCR choline and putative heme transporter 2)
- KCNJ6 (potassium inwardly rectifying channel subfamily J member 6)
- PHF19 (PHD finger protein 19)
- GAN (gigaxonin)
- SLC43A2 (solute carrier family 43 member 2)

Weak evidence from HITS-CLIP, PMID 27418678 (2):
FOXP2 VSNL1

Weak evidence from PAR-CLIP, PMID 20371350 (4):
ARHGDIA CDV3 TMEM109 ZNF786

Weak evidence from PAR-CLIP, PMID 21572407 (6):
IFNAR2, CLTA, MYH2, PMEPA1, NFYB, CRK

Weak evidence from PAR-CLIP, PMID 22012620 (8):
GABRB3, FSIP2, ZNF71, RAB8B, PLEKHA8, VCAM1, YOD1, CYP27C1

Weak evidence from PAR-CLIP, PMID 22100165 (2):
ARK2C, HACD3

Weak evidence from PAR-CLIP, PMID 22291592 (1):
COL9A1

Weak evidence from PAR-CLIP, PMID 23446348 (5):
BUB1, FOXK2, NBPF8, PPP6R3, SLC25A36

Weak evidence from PAR-CLIP, PMID 23592263 (13):
- SETD1B (SET domain containing 1B, histone lysine methyltransferase)
- CCNF (cyclin F)
- PLP2 (proteolipid protein 2)
- TMEM64 (transmembrane protein 64)
- MRPS21 (mitochondrial ribosomal protein S21)
- FBXO21 (F-box protein 21)
- ZNF264 (zinc finger protein 264)
- CEP20 (centrosomal protein 20)
- ABCC5 (ATP binding cassette subfamily C member 5)
- VPS28 (VPS28 subunit of ESCRT-I)
- LGALS3BP (galectin 3 binding protein)
- SPAM1 (sperm adhesion molecule 1)
- PPTC7 (protein phosphatase targeting COQ7)

Weak evidence from PAR-CLIP, PMID 24398324 (1):
- MBD4 (methyl-CpG binding domain 4, DNA glycosylase)

Weak evidence from PAR-CLIP, PMID 26701625 (7):
ARGLU1, MROH1, NOC2L, PDP1, RALY, SOCS7, UGCG

Weak evidence from PAR-CLIP, PMID 27292025 (4):
NPLOC4, COX8A, COTL1, MORF4L2
